Text mining of the figure suggests these Homo sapiens genes: TRPA1, TRPM8, MICE

Caption: The local cold exposure produces rapid vasoconstriction which is significantly blunted in the aged mice (see blood flow graph at top centre). Cold water (4 °C) exposure to hindpaw activates the cold receptors TRPA1 and TRPM8 in sympathetic nerves, which leads to increased intracellular calcium and release of NA. This signalling, however, is significantly downregulated in aged mice due to diminished expression of TRPA1/TRPM8 in sympathetic nerves. NA acts on the post-synaptic α2c adrenergic receptors on smooth muscle cells to mediate vasoconstriction. However, α2c adrenergic receptor are also significantly diminished in aged mice, which leads to reduced signalling. All these factors contribute to an attenuated vascular cold response in aged mice compared to young mice.
Paper: Dysfunctional TRPM8 signalling in the vascular response to environmental cold in ageing. Dibesh Thapa, et al. eLife. 2021;10:e70153. PMC8592571, F8
Pathway figure: Proposed cold-induced vasoconstriction signalling pathway in young and aged mice
